Kinetic measurements of one enzymatic reaction
Escherichia coli: chorismate lyase (EC 4.1.3.40), ubiC (P26602). Source: Chorismate lyase: kinetics and engineering for stability (PMID 11825618).
  - reverse direction; rate law Michaelis-Menten with product inhibition; recombinant; pH 7.5; concentration(unknown compound) 1.5e-06 M, kcat 1.5 ± 0.1 s^-1, concentration(4-Hydroxybenzoate) 0 to 1e-05 M, Ki(4-Hydroxybenzoate) 2.3e-06 ± 3e-07 M, Km(Chorismate) 2.8e-05 ± 2e-06 M, concentration(Chorismate) 1e-05 to 0.00055 M
  - reverse direction
  - reverse direction; rate law Michaelis-Menten with product inhibition; recombinant; pH 7.5; Km(Chorismate) 2.9e-05 ± 5e-06 M, concentration(Chorismate) 1e-05 to 0.00015 M, concentration(4-Hydroxybenzoate) 0 to 1e-05 M, concentration(unknown compound) 1.5e-06 M, Ki(4-Hydroxybenzoate) 2.1e-06 ± 4e-07 M, kcat 1.7 ± 0.2 s^-1
  - reverse direction; inhibited by Vanillate; rate law Inhibition; recombinant; pH 7.5; Ki(Vanillate) 0.00026 ± 6e-05 M
  - reverse direction; inhibited by 4-Hydroxybenzaldehyde; rate law Inhibition; recombinant; pH 7.5; Ki(4-Hydroxybenzaldehyde) 0.00033 ± 7e-05 M
  - reverse direction; inhibited by 3-(Carboxymethylaminomethyl)-4-hydroxybenzoate; rate law Inhibition; recombinant; pH 7.5; Ki(3-(Carboxymethylaminomethyl)-4-hydroxybenzoate) 0.0004 ± 0.0001 M
Escherichia coli: chorismate lyase (EC 4.1.3.40), ubiC (P26602). Source: Cloning and sequencing of Escherichia coli ubiC and purification of chorismate lyase (PMID 1644758).
  - reverse direction; rate law Michaelis-Menten; recombinant; pH 7.5, 37 °C; concentration(unknown compound) 6.667e-06 to 0.0001333 katal l^-1, concentration(Chorismate) 4.5e-06 to 5e-05 M, Km(Chorismate) 9.7e-06 M, kcat 0.8167 s^-1, Vmax 1.2e-12 mol/s
Escherichia coli: chorismate lyase (EC 4.1.3.40), ubiC (P26602). Source: Formation of 4-hydroxybenzoate in Escherichia coli: characterization of the ubiC gene and its encoded enzyme chorismate pyruvate-lyase (PMID 8012607).
  - reverse direction; recombinant; pH 8, 37 °C; concentration(Chorismate) 2.1e-06 to 3.38e-05 M, Km(Chorismate) 6.1e-06 M, concentration(unknown compound) 0.0028 mg/ml

Reaction: Pyruvate + 4-Hydroxybenzoate <-> Chorismate (SABIO-RK)